(5-hydroxyindol-3-yl)acetic acid (Homo sapiens): relations recorded in Recon X
The pairs below are inferred automatically from reactions and complexes. Any citations are for those, not for the pair itself.

(5-hydroxyindol-3-yl)acetic acid is produced from (5-hydroxyindol-3-yl)acetaldehyde [PMID 8155713, 8605195, 8778744, 11306106, 17010132].
(5-hydroxyindol-3-yl)acetic acid is used to produce (5-hydroxyindol-3-yl)acetaldehyde [PMID 8155713, 8605195]; 5-methoxyindole-3-acetic acid [PMID 7989373, 8397829, 8574683]; S-adenosyl-L-homocysteine [PMID 7989373, 8397829, 8574683].
(5-hydroxyindol-3-yl)acetic acid reacts with S-adenosyl-L-methionine [PMID 7989373, 8397829, 8574683].